Relations of Homo sapiens SLC16A9 in Comparative Toxicogenomics Database, through Pathway Commons
This database curates links between chemicals and genes. Its gene-to-gene pairs are inferred by rule, often only because both genes are linked to the same chemical, so the cited papers may not show a direct effect.

SLC16A9 has its expression controlled by NOG [PMID 27188386].
SLC16A9 is affected by 17beta-estradiol [PMID 31614463]; 2-methylcholine [PMID 21179406]; Copper [PMID 20971185]; Licochalcone B [PMID 33647349]; N(alpha)-methyl-L-tryptophan [PMID 31054353]; N-Nitrosopyrrolidine [PMID 32234424]; N-methyl-4-phenylpyridinium [PMID 24810058]; S-(1,2-dichlorovinyl)-L-cysteine [PMID 35811015]; aflatoxin B1 [PMID 22100608, 27153756]; aristolochic acid A [PMID 33212167]; avobenzone [PMID 31016361]; benzo[a]pyrene [PMID 27901495]; bis(2-chloroethyl) sulfide [PMID 25102026]; bisphenol A [PMID 29275510, 31601247, 32156529]; cadmium atom [PMID 35301059]; carbamazepine [PMID 25979313]; cisplatin [PMID 27392435]; cytarabine [PMID 21198554]; dorsomorphin [PMID 27188386]; ethanol [PMID 28986285]; ethyl methanesulfonate [PMID 23649840]; formaldehyde [PMID 23649840]; fulvestrant [PMID 31601247]; lead(0) [PMID 31636367]; leflunomide [PMID 28988120].
SLC16A9 is affected by levonorgestrel [PMID 19074003]; lipopolysaccharide [PMID 35811015]; methyl methanesulfonate [PMID 23649840]; niclosamide [PMID 36318118]; perfluorononanoic acid [PMID 32588087]; phenylmercury acetate [PMID 26272509, 27188386]; rotenone [PMID 29955902]; sunitinib [PMID 31533062]; temozolomide [PMID 31758290]; testosterone undecanoate [PMID 19074003]; thimerosal [PMID 27188386]; trichostatin A [PMID 24935251, 26272509, 27188386]; tunicamycin [PMID 29453283]; valproic acid [PMID 28001369].